D-Glutamine and D-glutamate metabolism in an organism that the file does not name
Subsystem of OptFlux repository model iCyj826, a genome-scale metabolic model of an organism that the file does not name. It holds 3 reactions and 3 genes.
The model file names no subsystems; reactions are grouped by the subsystem or pathway that their identifiers have in BiGG, VMH, KEGG or MetaCyc, so a group may be only a fragment of its pathway.

1. L-Glutamate racemase (rxn00193), EC 5.1.1.3
   L-Glutamate <=> D-Glutamate  (cytosol)
   Genes: Cyan7822_1098

2. UDP-N-acetylmuramoyl-L-alanine:D-glutamate ligase(ADP-forming) (rxn02008), EC 6.3.2.9
   ATP + D-Glutamate + UDP-N-acetylmuramoyl-L-alanine => H+ + ADP + Phosphate + UDP-N-acetylmuramoyl-L-alanyl-D-glutamate  (cytosol)
   Genes: Cyan7822_4994

3. UDP-N-acetylmuramate:L-alanine ligase (ADP-forming) (rxn02286), EC 6.3.2.8
   L-Alanine + ATP + UDP-MurNAc => H+ + ADP + Phosphate + UDP-N-acetylmuramoyl-L-alanine  (cytosol)
   Genes: Cyan7822_4637

Genes: Cyan7822_1098, Cyan7822_4994, Cyan7822_4637